Receptor: IGSF5
Organism: Homo sapiens
Protein name: Immunoglobulin superfamily member 5

Ligands in cell-cell communication lists:
- CD300A (CMRF35-like molecule 8): listed by Cellinker (via LIANA), NicheNet v2
- CD300C (CMRF35-like molecule 6): listed by Cellinker (via LIANA), NicheNet v2
- CD300LF (CMRF35-like molecule 1): listed by Cellinker (via LIANA), NicheNet v2
- CD320 (CD320 antigen): listed by Cellinker (via LIANA), NicheNet v2
- LNX1 (E3 ubiquitin-protein ligase LNX): listed by Cellinker (via LIANA)
- MERTK (Tyrosine-protein kinase Mer): listed by Cellinker (via LIANA)